miR-155 role in increased ROS production: miR-155 increases ROS production by silencing SOCS, a negative regulator of the JAK/STAT signaling pathway, a pathway known to play a role in ROS generation
MicroRNAs as Potential Pharmaco-Targets in Ischemia-Reperfusion Injury Compounded by Diabetes. Hassan Dehaini, et al. Cells. 2019 Feb;8(2):152. PMC6406262, F3

miR-155 role in increased ROS production: miR-155 increases ROS production by silencing SOCS, a negative regulator of the JAK/STAT signaling pathway, a pathway known to play a role in ROS generation. JAK: Janus kinase; STAT: signal transducer and activator of transcription. SOCS: suppressor of cytokine signaling.

Automatic matches of the figure's words to Homo sapiens gene names (unchecked): STAT3, STAT5B, STAT5A, STAT6, STAT2, STAT4, CISH, STAT1, JAK1, JAK3, TYK2, JAK2
